# dermcidin
KEGG ortholog K25480
Symbol: DCD

[Genes in model organisms]
- Homo sapiens (human): DCD
